A human disease entry

Genes:
* APOA5 (apolipoprotein A5)

Pathways:
* PPAR signaling pathway (hsa03320)

This disease is Hyperlipoproteinemia, type V.
KEGG disease H00157
Category: Inherited metabolic disorder

Type V hyperlipoproteinemia is a hereditary disorder characterized by an increase of chylomicrons and VLDL and a decrease of LDL and HDL in the plasma after a fast. It has been reported that mutations in APOA5 cause type V hyperlipoproteinemia.

Parent group:
* Primary hyperchylomicronemia
* Hyperlipidemia

Classification:
* Human diseases in ICD-11 classification > 05 Endocrine, nutritional or metabolic diseases > Metabolic disorders > Disorders of lipoprotein metabolism or certain specified lipidaemias > 5C80  Hyperlipoproteinaemia

Cross-references:
* ICD-11: 5C80.1
* MeSH: D006954
* OMIM: 144650

References:
* Calandra S et al. APOA5 and triglyceride metabolism, lesson from human APOA5 deficiency. Curr Opin Lipidol 17:122-7 (2006) PMID:16531747 [APOA5]
* Rensen PC et al. Apolipoprotein AV: low concentration, high impact. Arterioscler Thromb Vasc Biol 25:2445-7 (2005) PMID:16306435 [APOA5]
